Curated chemical-gene interactions, Comparative Toxicogenomics Database (part 1 of 5)
Organism: Homo sapiens

The compound results in decreased expression of mRNA:
- ATG5, AXIN2, BAG2, BUB3, CAT, CC2D1A, CLDN4, COG8, CPNE1, CREB3L4, CRNDE, CTRL, DYRK3, EDC3, EEIG1, EFNA4, EHMT1, EIF1AX, EN2, ERGIC2, FAHD1, FAM43B, FBXO30, FUCA2, GADD45GIP1, GAREM2, H19, HSPA1A, HSPA2, HSPB8, IDH3G, INSIG1, INSR, IRF2BP1, KCNK1, KIF25-AS1, MARCHF2, MTMR8, NECTIN2, NUDT15, P2RY6, PMEPA1, POFUT4, RBMY2FP, RNASEH2B, SCCPDH, SDC1, SEPTIN2, SERTAD3, SKAP2, SLC10A4, SNAR-A1, SP110, SRC, TBC1D21, TBCC, TCEA2, TGIF1, TMEM168, TNFRSF10D, TUBA4A, TUBD1, UPP1, USP48, ZNF296, ZNF503, ZNF688 (PMID 29704546)
- ABCG2, ADGRF1, ANGPTL4, ANXA10, AREG, CTNNA1, CYP1A1, CYP1B1, EREG, FGF2, FOSL1, GDA, GPAT3, HAS3, IL1B, IL6, MMP1, PDGFA, PTGS2, RUNX2, SERPINB2, SLC22A4, SLC3A2, TIPARP (PMID 23625689)

The compound results in increased expression of mRNA:
- ADPRM, ANP32A-IT1, ATF3, ATP7B, ATXN2L, CCDC186, CCN1, CCN2, CLIC4, CNTNAP3B, CXCL8, DDIT3, DDIT4, FAM24B, FRRS1, GPT2, GSDMB, H6PD, HM13, ID1, ING3, ISL2, JAG1, MED8, MSH5, MTHFD2, NKTR, NUPR1, OSBPL6, OXNAD1, PABPC1L, PCK2, PFKFB2, PHC3, PHLDB2, PRKDC, RAPGEFL1, RNF217, RPS6KA3, RSRP1, RUSC1-AS1, SAPCD1, SLC1A4, SNORA84, SOX9, SRRM5, STC2, TCIM, TIPRL, TMEM167B, TOX2, TPM1, TRIB3, TSC22D3, TTLL7, ULBP1, VLDLR, ZNF767P (PMID 29704546)
- BPGM, GPI, LDHA, PFKM, PGK1, PGM1, SLC2A1, TPI1 (PMID 23152189)

The compound results in increased expression of protein:
- ARNT, CYCS, CYP1A1, H2AX, NFE2L2, TP53 (PMID 35123993)

The compound results in decreased expression of protein:
- BAX, BCL2 (PMID 35123993)
- CYP1A2 (PMID 36368423)
- POLK (PMID 26651356)

The compound results in decreased secretion of protein:
- AREG, EREG, PDGFA (PMID 23625689)

The compound results in decreased activity of protein:
- AHR (PMID 32781018)
- CYP1A1 (PMID 30793600)

The compound affects the expression of mRNA:
- MIR206, MIR27B (PMID 30779469)

The compound results in increased cleavage of protein:
- CASP3 (PMID 35123993)

The compound results in decreased expression of protein modified form:
- H2AX (PMID 26651356)

Interactions in context:
- [the compound inhibits the reaction [Ethanol co-treated with Benzo(a)pyrene]] which results in increased expression of ABCG2 mRNA (PMID 35412187)
- the compound inhibits the reaction [Tetrachlorodibenzodioxin results in increased expression of ABCG2 mRNA] (PMID 23625689)
- [Tetrachlorodibenzodioxin co-treated with the compound] results in decreased expression of ABHD17B mRNA (PMID 29704546)
- the compound inhibits the reaction [Particulate Matter results in increased expression of ACAT2 mRNA] (PMID 28655636)
- the compound inhibits the reaction [Vehicle Emissions results in increased expression of ACAT2 mRNA] (PMID 28655636)
- the compound inhibits the reaction [Tetrachlorodibenzodioxin results in decreased activity of ACHE protein] (PMID 23426015)
- the compound inhibits the reaction [Tetrachlorodibenzodioxin results in decreased expression of ACHE mRNA] (PMID 23426015)
- the compound inhibits the reaction [Particulate Matter results in decreased expression of ACTA1 mRNA] (PMID 28655636)
- the compound inhibits the reaction [Vehicle Emissions results in decreased expression of ACTA1 mRNA] (PMID 28655636)
- the compound inhibits the reaction [Particulate Matter results in increased expression of ADAM33 mRNA] (PMID 29753051)
- the compound inhibits the reaction [Tetrachlorodibenzodioxin results in increased expression of ADGRF1 mRNA] (PMID 23625689)
- the compound inhibits the reaction [Tetrachlorodibenzodioxin results in decreased expression of ADH1A mRNA] (PMID 27055685)
- the compound inhibits the reaction [Tetrachlorodibenzodioxin results in decreased expression of ADH1A protein] (PMID 27055685)
- the compound inhibits the reaction [Tetrachlorodibenzodioxin results in decreased expression of ADH1B mRNA] (PMID 27055685)
- the compound inhibits the reaction [Tetrachlorodibenzodioxin results in decreased expression of ADH4 mRNA] (PMID 27055685)
- the compound inhibits the reaction [Tetrachlorodibenzodioxin results in decreased expression of ADH4 protein] (PMID 27055685)
- the compound inhibits the reaction [Tetrachlorodibenzodioxin results in decreased expression of ADH6] (PMID 27055685)
- the compound inhibits the reaction [Tetrachlorodibenzodioxin results in decreased expression of ADH6 mRNA] (PMID 27055685)
- the compound inhibits the reaction [3,4,5,3',4'-pentachlorobiphenyl results in decreased expression of ADIPOQ mRNA] (PMID 25304490)
- [Tetrachlorodibenzodioxin co-treated with the compound] results in decreased expression of ADM5 mRNA (PMID 29704546)
- the compound inhibits the reaction [Particulate Matter results in increased expression of AGAP3 mRNA] (PMID 28655636)
- the compound inhibits the reaction [Vehicle Emissions results in increased expression of AGAP3 mRNA] (PMID 28655636)
- the compound affects the reaction [beta-hexachlorocyclohexane affects the expression of AHR protein] (PMID 33207735)
- the compound binds to and results in decreased activity of AHR protein (PMID 29462421, 31093659)
- [the compound co-treated with altertoxin II] affects the localization of AHR protein (PMID 35405071)
- [the compound co-treated with Dexamethasone] affects the localization of AHR protein (PMID 35405071)
- the compound inhibits the reaction [1,12-benzoperylene affects the localization of AHR protein] (PMID 27234499)
- the compound inhibits the reaction [1,12-benzoperylene results in increased expression of AHR] (PMID 27234499)
- the compound inhibits the reaction [2,4,3',5'-tetramethoxystilbene results in increased activity of AHR protein] (PMID 31004704)
- the compound inhibits the reaction [6-formylindolo(3,2-b)carbazole results in decreased expression of AHR protein] (PMID 37217010)
- the compound inhibits the reaction [Benzo(a)pyrene affects the localization of AHR protein] (PMID 29545172, 33393179, 35405071)
- the compound inhibits the reaction [Benzo(a)pyrene results in decreased expression of AHR protein] (PMID 30294794)
- the compound inhibits the reaction [decabromobiphenyl ether results in increased expression of AHR protein] (PMID 34571075)
- the compound inhibits the reaction [hydroquinone results in increased expression of and affects the localization of AHR protein] (PMID 35123993)
- the compound inhibits the reaction [[IFNG protein co-treated with [Medroxyprogesterone Acetate co-treated with Cyclic AMP]] results in increased expression of AHR mRNA] (PMID 32781018)
- the compound inhibits the reaction [indoleacetic acid affects the localization of AHR protein] (PMID 30324315)
- the compound inhibits the reaction [[Kynurenine co-treated with [Medroxyprogesterone Acetate co-treated with Cyclic AMP]] results in increased expression of AHR mRNA] (PMID 32781018)
- the compound inhibits the reaction [pterostilbene results in increased activity of AHR protein] (PMID 31004704)
- the compound inhibits the reaction [puag-haad results in increased activity of AHR protein] (PMID 31004704)
- the compound inhibits the reaction [Tetrachlorodibenzodioxin affects the localization of and results in increased activity of AHR protein] (PMID 38526216)
- the compound inhibits the reaction [Tetrachlorodibenzodioxin binds to and results in increased activity of AHR protein] (PMID 20634293)
- the compound inhibits the reaction [Tetrachlorodibenzodioxin results in decreased expression of AHR protein] (PMID 37217010)
- the compound inhibits the reaction [Tetrachlorodibenzodioxin results in increased activity of AHR protein] (PMID 38437907)
- [the compound inhibits the reaction [Tetrachlorodibenzodioxin results in increased activity of AHR protein]] which results in decreased expression of ATF4 mRNA (PMID 38437907)
- [the compound inhibits the reaction [Tetrachlorodibenzodioxin results in increased activity of AHR protein]] which results in decreased expression of ATF4 protein (PMID 38437907)
- the compound inhibits the reaction [[Tetrachlorodibenzodioxin results in increased activity of AHR protein] which results in increased expression of PRKN protein] (PMID 38437907)
- the compound inhibits the reaction [Tetrachlorodibenzodioxin results in increased activity of and results in increased localization of AHR protein] (PMID 38437907)
- the compound inhibits the reaction [Tetrachlorodibenzodioxin results in increased expression of AHR mRNA] (PMID 21493753)
- the compound promotes the reaction [Hydrogen Peroxide results in increased expression of AHR protein] (PMID 36368423)
- the compound results in increased expression of and affects the localization of AHR protein (PMID 35123993)
- [alternariol co-treated with altertoxin II co-treated with the compound] affects the localization of AHR protein (PMID 35405071)
- Etoricoxib inhibits the reaction [the compound results in increased activity of AHR protein] (PMID 37890551)
- the compound inhibits the reaction [Tetrachlorodibenzodioxin results in increased expression of AHRR mRNA] (PMID 29704546, 29738842)
- the compound inhibits the reaction [Particulate Matter results in increased expression of AIG1 mRNA] (PMID 28655636)
- the compound inhibits the reaction [Vehicle Emissions results in increased expression of AIG1 mRNA] (PMID 28655636)
- [Tetrachlorodibenzodioxin co-treated with the compound] results in increased expression of AJUBA mRNA (PMID 29704546)
- [Tetrachlorodibenzodioxin co-treated with the compound] results in decreased expression of AKT1 mRNA (PMID 29704546)
- the compound inhibits the reaction [Particulate Matter results in increased expression of ALDH3A1 mRNA] (PMID 28655636)
- the compound inhibits the reaction [Vehicle Emissions results in increased expression of ALDH3A1 mRNA] (PMID 28655636)
- the compound inhibits the reaction [Particulate Matter results in decreased expression of ANGPTL4 mRNA] (PMID 28655636)
- the compound inhibits the reaction [Tetrachlorodibenzodioxin results in increased expression of ANGPTL4 mRNA] (PMID 23625689)
- the compound inhibits the reaction [Vehicle Emissions results in decreased expression of ANGPTL4 mRNA] (PMID 28655636)
- the compound inhibits the reaction [Particulate Matter results in decreased expression of ANKRD1 mRNA] (PMID 28655636)
- the compound inhibits the reaction [Tetrachlorodibenzodioxin results in decreased expression of ANKRD1 mRNA] (PMID 29704546)
- the compound inhibits the reaction [Vehicle Emissions results in decreased expression of ANKRD1 mRNA] (PMID 28655636)
- [Tetrachlorodibenzodioxin co-treated with the compound] results in increased expression of ANKRD1 mRNA (PMID 29704546)
- the compound inhibits the reaction [Tetrachlorodibenzodioxin results in increased expression of ANXA10 mRNA] (PMID 23625689)
- the compound inhibits the reaction [Particulate Matter results in increased expression of ANXA7 mRNA] (PMID 28655636)
- the compound inhibits the reaction [Vehicle Emissions results in increased expression of ANXA7 mRNA] (PMID 28655636)
- the compound inhibits the reaction [Particulate Matter results in decreased expression of APTX mRNA] (PMID 28655636)
- the compound inhibits the reaction [Vehicle Emissions results in decreased expression of APTX mRNA] (PMID 28655636)
- the compound inhibits the reaction [[Tetrachlorodibenzodioxin co-treated with IL1B protein] results in increased expression of AREG mRNA] (PMID 23625689)
- the compound inhibits the reaction [Tetrachlorodibenzodioxin results in increased secretion of AREG protein] (PMID 23625689)
- the compound inhibits the reaction [Particulate Matter results in decreased expression of ARHGAP26 mRNA] (PMID 28655636)
- the compound inhibits the reaction [Vehicle Emissions results in decreased expression of ARHGAP26 mRNA] (PMID 28655636)
- the compound inhibits the reaction [Particulate Matter results in decreased expression of ARHGAP27P1 mRNA] (PMID 28655636)
- the compound inhibits the reaction [Vehicle Emissions results in decreased expression of ARHGAP27P1 mRNA] (PMID 28655636)
- [Tetrachlorodibenzodioxin co-treated with the compound] results in decreased expression of ARHGEF39 mRNA (PMID 29704546)
- the compound inhibits the reaction [Particulate Matter results in decreased expression of ARMC7 mRNA] (PMID 28655636)
- the compound inhibits the reaction [Vehicle Emissions results in decreased expression of ARMC7 mRNA] (PMID 28655636)
- the compound inhibits the reaction [Particulate Matter results in decreased expression of ARMCX5 mRNA] (PMID 28655636)
- the compound inhibits the reaction [Vehicle Emissions results in decreased expression of ARMCX5 mRNA] (PMID 28655636)
- the compound inhibits the reaction [decabromobiphenyl ether results in increased expression of ARNT protein] (PMID 34571075)
- the compound inhibits the reaction [hydroquinone results in increased expression of ARNT protein] (PMID 35123993)
- [Tetrachlorodibenzodioxin co-treated with the compound] results in decreased expression of ARRDC2 mRNA (PMID 29704546)
- [Tetrachlorodibenzodioxin co-treated with the compound] results in decreased expression of ARRDC3 mRNA (PMID 29704546)
- [Tetrachlorodibenzodioxin co-treated with the compound] results in decreased expression of ASPHD1 mRNA (PMID 29704546)
- [Tetrachlorodibenzodioxin co-treated with the compound] results in increased expression of ATF3 mRNA (PMID 29704546)
- [Tetrachlorodibenzodioxin co-treated with the compound] results in increased expression of ATF4 mRNA (PMID 29704546)
- the compound inhibits the reaction [hydroquinone results in increased expression of ATF6 protein] (PMID 36646296)
- the compound inhibits the reaction [[alpinetin co-treated with TNF protein] results in increased expression of ATG5 mRNA] (PMID 31676321)
- the compound inhibits the reaction [[alpinetin co-treated with TNF protein] results in increased expression of ATG7 mRNA] (PMID 31676321)
- the compound inhibits the reaction [Particulate Matter results in decreased expression of ATG9B mRNA] (PMID 28655636)
- the compound inhibits the reaction [Vehicle Emissions results in decreased expression of ATG9B mRNA] (PMID 28655636)
- [Tetrachlorodibenzodioxin co-treated with the compound] results in increased expression of ATXN2L mRNA (PMID 29704546)
- the compound inhibits the reaction [Particulate Matter results in decreased expression of AURKB mRNA] (PMID 28655636)
- the compound inhibits the reaction [Vehicle Emissions results in decreased expression of AURKB mRNA] (PMID 28655636)
- the compound inhibits the reaction [Particulate Matter results in decreased expression of B4GALNT2 mRNA] (PMID 28655636)
- the compound inhibits the reaction [Vehicle Emissions results in decreased expression of B4GALNT2 mRNA] (PMID 28655636)
- [Tetrachlorodibenzodioxin co-treated with the compound] results in decreased expression of BAD mRNA (PMID 29704546)
- the compound inhibits the reaction [Particulate Matter results in decreased expression of BAG5 mRNA] (PMID 28655636)
- the compound inhibits the reaction [Vehicle Emissions results in decreased expression of BAG5 mRNA] (PMID 28655636)
- the compound inhibits the reaction [hydroquinone results in increased expression of BAX protein] (PMID 35123993)
- [Tetrachlorodibenzodioxin co-treated with the compound] results in increased expression of BBIP1 mRNA (PMID 29704546)
- [Tetrachlorodibenzodioxin co-treated with the compound] results in increased expression of BBS7 mRNA (PMID 29704546)
- [Tetrachlorodibenzodioxin co-treated with the compound] results in decreased expression of BCAS1 mRNA (PMID 29704546)
- [Tetrachlorodibenzodioxin co-treated with the compound] results in increased expression of BDP1 mRNA (PMID 29704546)
- the compound inhibits the reaction [[alpinetin co-treated with TNF protein] results in increased expression of BECN1 protein] (PMID 31676321)
- the compound inhibits the reaction [Particulate Matter results in decreased expression of BIRC5 mRNA] (PMID 28655636)
- the compound inhibits the reaction [Vehicle Emissions results in decreased expression of BIRC5 mRNA] (PMID 28655636)
- [Tetrachlorodibenzodioxin co-treated with the compound] results in increased expression of BMPR2 mRNA (PMID 29704546)
- the compound inhibits the reaction [Particulate Matter results in increased expression of BORCS8 mRNA] (PMID 28655636)
- the compound inhibits the reaction [Vehicle Emissions results in increased expression of BORCS8 mRNA] (PMID 28655636)
- the compound inhibits the reaction [Tetrachlorodibenzodioxin results in decreased expression of BPGM mRNA] (PMID 23152189)
- [Tetrachlorodibenzodioxin co-treated with the compound] results in increased expression of BTG3 mRNA (PMID 29704546)
- [Tetrachlorodibenzodioxin co-treated with the compound] results in decreased expression of C16ORF92 mRNA (PMID 29704546)
- the compound inhibits the reaction [Particulate Matter results in increased expression of C1ORF122 mRNA] (PMID 28655636)
- the compound inhibits the reaction [Vehicle Emissions results in increased expression of C1ORF122 mRNA] (PMID 28655636)
- the compound inhibits the reaction [Particulate Matter results in increased expression of C1ORF54 mRNA] (PMID 28655636)
- the compound inhibits the reaction [Vehicle Emissions results in increased expression of C1ORF54 mRNA] (PMID 28655636)
- the compound inhibits the reaction [Particulate Matter results in decreased expression of C1QTNF6 mRNA] (PMID 28655636)
- the compound inhibits the reaction [Vehicle Emissions results in decreased expression of C1QTNF6 mRNA] (PMID 28655636)
- [Tetrachlorodibenzodioxin co-treated with the compound] results in increased expression of C2ORF15 mRNA (PMID 29704546)
- the compound inhibits the reaction [Particulate Matter results in decreased expression of C4ORF33 mRNA] (PMID 28655636)
- the compound inhibits the reaction [Vehicle Emissions results in decreased expression of C4ORF33 mRNA] (PMID 28655636)
- the compound inhibits the reaction [Particulate Matter results in decreased expression of C8ORF88 mRNA] (PMID 28655636)
- the compound inhibits the reaction [Vehicle Emissions results in decreased expression of C8ORF88 mRNA] (PMID 28655636)
- [Tetrachlorodibenzodioxin co-treated with the compound] results in increased expression of C9ORF85 mRNA (PMID 29704546)
- the compound inhibits the reaction [Particulate Matter results in increased expression of CAB39 mRNA] (PMID 28655636)
- the compound inhibits the reaction [Vehicle Emissions results in increased expression of CAB39 mRNA] (PMID 28655636)
- the compound inhibits the reaction [Particulate Matter results in decreased expression of CALM2 mRNA] (PMID 28655636)
- the compound inhibits the reaction [Vehicle Emissions results in decreased expression of CALM2 mRNA] (PMID 28655636)
- the compound inhibits the reaction [Particulate Matter results in decreased expression of CALML4 mRNA] (PMID 28655636)
- the compound inhibits the reaction [Vehicle Emissions results in decreased expression of CALML4 mRNA] (PMID 28655636)
- [Tetrachlorodibenzodioxin co-treated with the compound] results in increased expression of CARD11 mRNA (PMID 29704546)
- the compound inhibits the reaction [hydroquinone results in increased cleavage of CASP1 protein] (PMID 36646296)
- the compound inhibits the reaction [hydroquinone results in increased expression of CASP12 protein] (PMID 36646296)
- the compound affects the reaction [alpinetin inhibits the reaction [TNF protein results in increased cleavage of CASP3 protein]] (PMID 31676321)
- the compound inhibits the reaction [hydroquinone results in increased cleavage of CASP3 protein] (PMID 35123993)
- the compound promotes the reaction [erastin results in increased cleavage of CASP3 protein] (PMID 38641223)
- [Tetrachlorodibenzodioxin co-treated with the compound] results in decreased expression of CAVIN3 mRNA (PMID 29704546)
- the compound inhibits the reaction [Particulate Matter results in decreased expression of CBX1 mRNA] (PMID 28655636)
- the compound inhibits the reaction [Vehicle Emissions results in decreased expression of CBX1 mRNA] (PMID 28655636)
- the compound inhibits the reaction [Particulate Matter results in decreased expression of CCDC124 mRNA] (PMID 28655636)
- the compound inhibits the reaction [Vehicle Emissions results in decreased expression of CCDC124 mRNA] (PMID 28655636)
- the compound inhibits the reaction [Particulate Matter results in increased expression of CCDC25 mRNA] (PMID 28655636)
- the compound inhibits the reaction [Vehicle Emissions results in increased expression of CCDC25 mRNA] (PMID 28655636)
- the compound inhibits the reaction [Particulate Matter results in decreased expression of CCDC51 mRNA] (PMID 28655636)
- the compound inhibits the reaction [Vehicle Emissions results in decreased expression of CCDC51 mRNA] (PMID 28655636)
- the compound inhibits the reaction [Particulate Matter results in decreased expression of CCDC77 mRNA] (PMID 28655636)
- the compound inhibits the reaction [Vehicle Emissions results in decreased expression of CCDC77 mRNA] (PMID 28655636)
- the compound inhibits the reaction [Particulate Matter results in increased expression of CCDC90B mRNA] (PMID 28655636)
- the compound inhibits the reaction [Vehicle Emissions results in increased expression of CCDC90B mRNA] (PMID 28655636)
- [Tetrachlorodibenzodioxin co-treated with the compound] results in increased expression of CCN1 mRNA (PMID 29704546)
- the compound inhibits the reaction [Tetrachlorodibenzodioxin results in increased expression of CCNG2 mRNA] (PMID 22596188)
- the compound inhibits the reaction [Particulate Matter results in increased expression of CCNJ mRNA] (PMID 28655636)
- the compound inhibits the reaction [Vehicle Emissions results in increased expression of CCNJ mRNA] (PMID 28655636)
- [Tetrachlorodibenzodioxin co-treated with the compound] results in increased expression of CCT8P1 mRNA (PMID 29704546)
- [Tetrachlorodibenzodioxin co-treated with the compound] results in decreased expression of CD14 mRNA (PMID 29704546)
- the compound inhibits the reaction [Tetrachlorodibenzodioxin inhibits the reaction [[CD40LG protein co-treated with IL4 protein] results in increased expression of IGHE mRNA]] (PMID 38526216)
- the compound inhibits the reaction [Tetrachlorodibenzodioxin inhibits the reaction [[CD40LG protein co-treated with IL4 protein] results in increased expression of IGHG2 mRNA]] (PMID 38526216)
- the compound inhibits the reaction [Tetrachlorodibenzodioxin inhibits the reaction [[CD40LG protein co-treated with IL4 protein] results in increased expression of IGHG3 mRNA]] (PMID 38526216)
- the compound inhibits the reaction [Tetrachlorodibenzodioxin inhibits the reaction [[CD40LG protein co-treated with IL4 protein] results in increased expression of IGHG4 mRNA]] (PMID 38526216)
- the compound promotes the reaction [[CD40LG protein co-treated with IL4 protein] results in increased expression of IGHE mRNA] (PMID 38526216)
- the compound promotes the reaction [[CD40LG protein co-treated with IL4 protein] results in increased expression of IGHG2 mRNA] (PMID 38526216)
- the compound promotes the reaction [[CD40LG protein co-treated with IL4 protein] results in increased expression of IGHG3 mRNA] (PMID 38526216)
- the compound promotes the reaction [[CD40LG protein co-treated with IL4 protein] results in increased expression of IGHG4 mRNA] (PMID 38526216)
- the compound inhibits the reaction [Particulate Matter results in increased expression of CD74 mRNA] (PMID 28655636)
- the compound inhibits the reaction [Vehicle Emissions results in increased expression of CD74 mRNA] (PMID 28655636)
- the compound inhibits the reaction [Particulate Matter results in increased expression of CDC14B mRNA] (PMID 28655636)
- the compound inhibits the reaction [Vehicle Emissions results in increased expression of CDC14B mRNA] (PMID 28655636)
- the compound inhibits the reaction [Tetrachlorodibenzodioxin results in decreased expression of CDH1 mRNA] (PMID 29704546)
- the compound inhibits the reaction [[Air Pollutants results in increased abundance of Benzo(a)pyrene] which results in increased expression of CDKN1A mRNA] (PMID 36982514)
- the compound inhibits the reaction [[Air Pollutants results in increased abundance of Benzo(a)pyrene] which results in increased expression of CDKN1A protein] (PMID 36982514)
- the compound inhibits the reaction [Benzo(a)pyrene results in increased expression of CDKN1A mRNA] (PMID 24361490)
- the compound inhibits the reaction [1,12-benzoperylene results in increased expression of CDKN1B mRNA] (PMID 35182551)
- the compound inhibits the reaction [Benzo(a)pyrene results in increased expression of CDKN2A mRNA] (PMID 35182551)
- the compound inhibits the reaction [Particulate Matter results in decreased expression of CDKN3 mRNA] (PMID 28655636)
- the compound inhibits the reaction [Vehicle Emissions results in decreased expression of CDKN3 mRNA] (PMID 28655636)
- [Tetrachlorodibenzodioxin co-treated with the compound] results in decreased expression of CDPF1 mRNA (PMID 29704546)
- [Tetrachlorodibenzodioxin co-treated with the compound] results in increased expression of CDRT4 mRNA (PMID 29704546)
- the compound inhibits the reaction [Particulate Matter results in decreased expression of CENATAC mRNA] (PMID 28655636)
- the compound inhibits the reaction [Vehicle Emissions results in decreased expression of CENATAC mRNA] (PMID 28655636)
- the compound inhibits the reaction [Benzo(a)pyrene results in increased expression of CGB3 mRNA] (PMID 24361490)
- [Tetrachlorodibenzodioxin co-treated with the compound] results in decreased expression of CHAMP1 mRNA (PMID 29704546)
- the compound inhibits the reaction [Particulate Matter results in decreased expression of CHCHD7 mRNA] (PMID 28655636)
- the compound inhibits the reaction [Vehicle Emissions results in decreased expression of CHCHD7 mRNA] (PMID 28655636)
- the compound inhibits the reaction [Particulate Matter results in decreased expression of CHEK1 mRNA] (PMID 28655636)
- the compound inhibits the reaction [Vehicle Emissions results in decreased expression of CHEK1 mRNA] (PMID 28655636)
- the compound inhibits the reaction [Particulate Matter results in decreased expression of CHI3L2 mRNA] (PMID 28655636)
- the compound inhibits the reaction [Vehicle Emissions results in decreased expression of CHI3L2 mRNA] (PMID 28655636)
- the compound inhibits the reaction [Particulate Matter results in decreased expression of CHKB-DT mRNA] (PMID 28655636)
- the compound inhibits the reaction [Vehicle Emissions results in decreased expression of CHKB-DT mRNA] (PMID 28655636)
- the compound inhibits the reaction [Particulate Matter results in increased expression of CLCA4 mRNA] (PMID 28655636)
- the compound inhibits the reaction [Vehicle Emissions results in increased expression of CLCA4 mRNA] (PMID 28655636)
- [Tetrachlorodibenzodioxin co-treated with the compound] results in decreased expression of CLCN5 mRNA (PMID 29704546)
- the compound affects the reaction [altertoxin II affects the reaction [IL1B protein affects the expression of CLDN4 mRNA]] (PMID 35405071)
- [Tetrachlorodibenzodioxin co-treated with the compound] results in decreased expression of CLDN4 mRNA (PMID 29704546)
- [Tetrachlorodibenzodioxin co-treated with the compound] results in decreased expression of CNIH2 mRNA (PMID 29704546)
- the compound inhibits the reaction [Particulate Matter results in decreased expression of CNN1 mRNA] (PMID 28655636)

Compound: 2-methyl-2H-pyrazole-3-carboxylic acid (2-methyl-4-o-tolylazophenyl)amide (MeSH C511621)
